Ligands:
GB1908 (inhibitor, inhibition; pIC50 6.1; human; PMID 38804039)
GB1908 (inhibitor, inhibition, selective; pKd 7.2; human; PMID 38804039)

Target: galectin-1